Schematic illustration of the effects of SSE on insulin signaling and the suggested mechanism
Activation of Insulin Signaling in Adipocytes and Myotubes by Sarcopoterium Spinosum Extract. Michaella Ben-Shachar, et al. Nutrients. 2019 Jun;11(6):1396. PMC6628217, Figure 7

A schematic illustration of the effects of SSE on insulin signaling and the suggested mechanism. SSE induced a low level of IR phosphorylation (1). This phosphorylation might be the result of phosphatase inhibition or a direct binding and activation of the receptor by SSE. SSE activates MAPK pathway in a similar time course as induced by insulin (2). SSE activates the PI3K-Akt pathway (3); although a low level of Akt phosphorylation is detected, Akt is translocated to the membrane and the nucleus (4). Metabolic effects of the PI3K-Akt pathway are regulated by SSE, similar to insulin effects; glucose uptake (5) is increased via Glut4-facilitated transport, while GSK3β is phosphorylated, indicating increased glycogen synthesis (6) and lipolysis inhibition as well (7). In addition, FoxO is phosphorylated and is excluded from the nucleus (8). PRAS40 is also phosphorylated following insulin and SSE stimulation in a PI3K-dependent, Akt-independent mechanism. The scheme is based on results of this study and on our previous data [,].
